# DICER1/hAgo2/PRKRA
Type: complex
Organism: Homo sapiens
Identifier: SIGNOR-C41
Members: PRKRA, AGO2, DICER1

Curated causal relations that act on it:
- AGO2 (Protein argonaute-2) is a component of DICER1/hAgo2/PRKRA (complex).
  Evidence (PMID 23661684; Homo sapiens)
- DICER1 (Endoribonuclease Dicer) is a component of DICER1/hAgo2/PRKRA (complex).
  Evidence (PMID 23661684; Homo sapiens)
- PRKRA (Interferon-inducible double-stranded RNA-dependent protein kinase activator A) is a component of DICER1/hAgo2/PRKRA (complex).
  Evidence (PMID 23661684; Homo sapiens): Immunoprecipitation and reconstitution experiments in various systems have shown that Dicer associates with proteins in the Argonaute (Ago) family of endonucleases and with specific double-stranded RNA-binding proteins (dsRBPs) (3–7).   In humans, these dsRBPs are protein activator of PKR (PACT) (5) and trans-activation response RNA-binding protein (TRBP) (3,4).